Organism: Homo sapiens

Regulation collected from pathway and interaction resources:
AR (Androgen receptor) regulates transcription of [this gene product] [HTRIdb; PMID 20610535]
FOXP3 (Forkhead box protein P3) regulates transcription of [this gene product] [HTRIdb; PMID 20554955]

Intercellular roles and location: intracellular, plasma membrane, receptor, transmembrane, transporter

Target: SLC10A7
Identifier: Q0GE19
Protein name: Sodium/bile acid cotransporter 7